Reaction: H2O + S-Benzyl-CFSKQ-N-(2,4-dinitrophenyl)ethylenediamine <-> S-Benzyl-L-cysteine + FSKQ-N-(2,4-dinitrophenyl)ethylenediamine (SABIO-RK)

Trypanosoma cruzi: cruzipain (EC 3.4.22.51).
  S-Benzyl-CFSKQ-N-(2,4-dinitrophenyl)ethylenediamine + H2O => S-Benzyl-L-cysteine + FSKQ-N-(2,4-dinitrophenyl)ethylenediamine; rate law Michaelis-Menten; recombinant; pH 6.5, 30 °C; kcat/Km(S-Benzyl-CFSKQ-N-(2,4-dinitrophenyl)ethylenediamine) 1.862e+06 M^-1 s^-1, kcat 10.8 s^-1, Km(S-Benzyl-CFSKQ-N-(2,4-dinitrophenyl)ethylenediamine) 5.8e-06 M